PEX19 (peroxisomal biogenesis factor 19)
Signalling relations curated in SPIKE. Organism: Homo sapiens.

- Interacts with: CDKN2A (Y2H) [PMID 11259404]; PEX10 (IP) [PMID 10704444, 16189514]; SLC25A17 (IP) [PMID 10704444, 16189514]; PEX14 (IP) [PMID 12096124, 16189514]; PMP22 (IP) [PMID 16189514]; PEX3 (IP) [PMID 12096124, 16189514]; ABCD3 (IP) [PMID 10704444, 16189514]; PEX12 (Y2H) [PMID 17145710]; PEX16 (IP) [PMID 12096124, 16189514]; PEX11A (IP) [PMID 16189514]; SMAD2 (Y2H) [PMID 15231748]; EGFR (Y2H) [PMID 17145710]; ABCD2 (Y2H) [PMID 10704444, 17145710]; PEX11B (IP) [PMID 12096124, 16189514]; PEX13 (Y2H) [PMID 17145710]